Organism: Homo sapiens
Source: DisGeNet, disease

Members (3):
GJB2, GJB6, POU3F4

Category: Progressive hearing loss stapes fixation